A glycan

[Properties]
  Composition: (Neu5Ac)2 (*)2

[Classification]
  Glycan epitopes [br08111.html]
  Cancer-associated carbohydrates [br08441.html] > Other

This glycan is Polysialic acid (PSA).
KEGG glycan G13065
Also called: homopolymer of alpha 2,8-N-acetyl neuraminic acid; (Neu5Ac)2 (*)2

[Comment]
  The main carrier of polysialic acid (PSA) in eukaryotes is the neural cell adhesion molecule (NCAM).
